AKT1 (Homo sapiens): relations recorded in HumanCyc
These relations were computed from reaction records, so a cited paper may support only one of the underlying steps.

AKT1 catalyses a step that follows the step catalysed by OGA [PMID 11788610].